2-amino-1-methyl-6-phenylimidazo[4,5-b]pyridine (PhIP), is the major genotoxic heterocyclic amine generated from cooking meats at high temperatures
Red Wine Consumption is inversely associated with 2-amino-1-methyl-6-phenylimidazo[4,5-b]pyridine (PhIP)-DNA Adduct Levels in Prostate. Benjamin A. Rybicki, et al. Cancer Prev Res (Phila). ;4(10):1636-1644. PMC3188357, F2

2-amino-1-methyl-6-phenylimidazo[4,5-b]pyridine (PhIP), is the major genotoxic heterocyclic amine generated from cooking meats at high temperatures. PhIP is metabolized by CYP forms to its active intermediate, N-Hydroxy-PhIP, which can then be detoxified through conjugation by various UDP-glucuronosyltransferase (UGT) forms to PhIP-N2-glucuronide and PhIP-N3-glucuronide. Alternatively, N-Hydroxy-PhIP can undergo sulfation to form N2-Sulfonyloxy-PhIP, which can bind DNA to form carcinogen adducts. Reseveratrol is also a substrate for sulfotransferases, and can competitively inhibit the activation of PhIP via this pathway. We also hypothesize that other genetic factors related to African ancestry interact with the glucuronidation and sulfation pathways of N-Hydroxy-PhIP metabolism. Note that we depict only one branch of the PhIP metabolic pathway in this figure and further note that SULT1A1 can also react with N-hydroxy-PhIP to form 4'-SO4-PhIP that is excreted in urine.

Automatic matches of the figure's words to Homo sapiens gene names (unchecked): CYP1A2, CYP1B1, CYP1A1, PHIP
